Organism: Acetivibrio thermocellus (strain ATCC 27405 / DSM 1237 / JCM 9322 / NBRC 103400 / NCIMB 10682 / NRRL B-4536 / VPI 7372) (Clostridium thermocellum)

Sub-pathway: chorismate from D-erythrose 4-phosphate and phosphoenolpyruvate
Step 2 of 7: 3-dehydroquinate synthase, gene aroB (Cthe_0786), UniProt A3DDJ2, EC 4.2.3.4
  7-phospho-2-dehydro-3-deoxy-D-arabino-heptonate = 3-dehydroquinate + phosphate [RHEA:21968]
  Cofactors: Co(2+), Zn(2+), NAD(+)
  Location: Cytoplasm
  Function: Catalyzes the conversion of 3-deoxy-D-arabino-heptulosonate 7-phosphate (DAHP) to dehydroquinate (DHQ).
  Evidence for the pathway: by sequence model
Step 6 of 7: 3-phosphoshikimate 1-carboxyvinyltransferase, gene aroA (Cthe_3086), UniProt A3DK03, EC 2.5.1.19
  3-phosphoshikimate + phosphoenolpyruvate => 5-O-(1-carboxyvinyl)-3-phosphoshikimate + phosphate [RHEA:21256]
  Location: Cytoplasm
  Evidence for the pathway: by sequence model
Step 7 of 7: Chorismate synthase, gene aroC (Cthe_0732), UniProt A3DDD8, EC 4.2.3.5
  5-O-(1-carboxyvinyl)-3-phosphoshikimate = chorismate + phosphate [RHEA:21020]
  Cofactors: FMNH2
  Evidence for the pathway: by sequence model

Pathway: chorismate biosynthesis (metabolic intermediate biosynthesis) in Acetivibrio thermocellus (strain ATCC 27405 / DSM 1237 / JCM 9322 / NBRC 103400 / NCIMB 10682 / NRRL B-4536 / VPI 7372) (Clostridium thermocellum).
